CXXC4
Organism: Homo sapiens
Identifier: Q9H2H0
Protein name: CXXC-type zinc finger protein 4

Regulation collected from pathway and interaction resources:
1. FOXP3 (Forkhead box protein P3) regulates transcription of CXXC4 [HTRIdb; PMID 20554955]

Intercellular roles and location: intracellular